# TRBJ1-4
Organism: Homo sapiens
Identifier: A0A0J9YXG5
Protein name: T cell receptor beta joining 1-4

Regulation collected from pathway and interaction resources:
- FOXP3 (Forkhead box protein P3) regulates transcription of TRBJ1-4 [HTRIdb; PMID 20554955]

Intercellular roles and location: plasma membrane, receptor